1,4 butylene glycol (cpd23934) in ModelSEED biochemistry

formula C4H10O2, charge 0, mass 90.0; SMILES OCCCCO; InChIKey WERYXYBDKMZEQL-UHFFFAOYSA-N

Synonyms: 1,4-butanediol; 1,4-dihydroxybutane; butane-1,4-diol

MetaCyc CPD-13560

Formed in:
- H+ + 4-hydroxybutanal + NADH-P-OR-NOP <=> 1,4 butylene glycol + NAD-P-OR-NOP (rxn23029, EC 1.1.1.-)
- NADPH + H+ + 4-hydroxybutanal <=> NADP + 1,4 butylene glycol (rxn37166, EC 1.1.1.-)
- NADH + H+ + 4-hydroxybutanal <=> NAD + 1,4 butylene glycol (rxn37167, EC 1.1.1.-)